MNXR162610: Spontaneous conversion to rosuvastatin-5S-lactone in hepatocytes

Reaction: 2 D-glucuronate (MNXM1105765) + Rosuvastatin-5S-lactone (MNXM744875) = Rosuvastatin-glucuronide (MNXM744874)
Mass and charge balanced.
Compounds:
- D-glucuronate (MNXM1105765; chebi:58720), C6H9O7, charge -1, SMILES O=C([O-])[C@H]1OC(O)[C@H](O)[C@@H](O)[C@@H]1O
- Rosuvastatin-5S-lactone (MNXM744875; biggM:rsvlac), C44H52CaF2N6O10S2, charge 2, SMILES CC(C)C1=C(/C=C/C2CC(O)CC(=O)O2)C(C2=CC=C(F)C=C2)=NC(N(C)S(C)(=O)=O)=N1.CC(C)C1=C(/C=C/C2CC(O)CC(=O)O2)C(C2=CC=C(F)C=C2)=NC(N(C)S(C)(=O)=O)=N1.[Ca+2]
- Rosuvastatin-glucuronide (MNXM744874; biggM:rsvgluc), C56H70CaF2N6O24S2, charge 0, SMILES CC(C)C1=C(/C=C/C(O)CC(O)CC(=O)OC2OC(C(=O)O[Ca]OC(=O)C3OC(OC(=O)CC(O)CC(O)/C=C/C4=C(C(C)C)N=C(N(C)S(C)(=O)=O)N=C4C4=CC=C(F)C=C4)C(O)C(O)C3O)C(O)C(O)C2O)C(C2=CC=C(F)C=C2)=NC(N(C)S(C)(=O)=O)=N1

The same reaction in each source database:
- BiGG RSVLAChv (Spontaneous conversion to rosuvastatin-5S-lactone in hepatocytes): 2 D-Glucuronate + Rosuvastatin-5S-lactone = Rosuvastatin-glucuronide
